# Phosphorylated protein MLP1 (Protein MLP1, MLP1, UniProt Q02455)

Organism: Saccharomyces cerevisiae S288C
Modifications: Phosphate on MLP1

## Regulation
MAP kinase kinase MKK1/SSP32 activates (+) Phosphorylated protein MLP1
MAP kinase kinase MKK2/SSP33 activates (+) Phosphorylated protein MLP1

## Function
Involved together with the closely related MLP2 in the structural and functional organization of perinuclear chromatin. MLP1/MLP2 associate with the nuclear pore complex and form filamentous structures along the nuclear periphery. According to PubMed:11862215 some telomeres are tethered to the nuclear periphery through MLP1/MLP2, probably mediated by YKU70/YKU80 (HDF1/HDF2) heterodimer and show perinuclear location dependent silencing. According to PubMed:12490156 MLP1 and MLP2 are involved in telomere length regulation but not silencing or telomere anchoring. MLP1 also recognizes the 5'-splice site of pre-mRNAs and retains unspliced pre-mRNA in the nucleus without affecting splicing itself. - UniProt